phycoviolobilin biosynthesis

Organisms with evidence: Gloeobacter violaceus, Pseudomonas aeruginosa, Neisseria meningitidis, Synechocystis sp. PCC 6803, Arabidopsis thaliana, Corynebacterium diphtheriae, Nostoc sp. PCC 7120 = FACHB-418, Parasynechococcus marenigrum WH 8102, Prochlorococcus phage P-SSM2
Source: MetaCyc
The source copy stores no step order; order and directions below are inferred from shared metabolites.

Steps:
1. protoheme + 3 oxygen + 6 reduced ferredoxin [iron-sulfur] cluster + 8 H+ => (Z,Z)-biliverdin-IX α + Fe2+ + carbon monoxide + 6 oxidized ferredoxin [iron-sulfur] cluster + 3 H2O (EC 1.14.15.20; RXN-17523)
   enzyme: heme oxygenase [Gloeobacter violaceus], encoded by ho1 (Q7NNK1)
   enzyme: heme oxygenase [Pseudomonas aeruginosa], encoded by bphO (Q9HWR4); cofactors: heme b
   enzyme: heme oxygenase [Neisseria meningitidis], encoded by hemO (Q9RGD9); cofactors: heme b
   enzyme: heme oxygenase [Synechocystis sp. PCC 6803], encoded by pbsA1 (sll1184)
   enzyme: heme oxygenase, gene not recorded
   enzyme: heme oxygenase [Arabidopsis thaliana], encoded by HO1 (At2g26670), HO3 (At1g69720), HO4 (At1g58300); located in chloroplast
   enzyme: heme oxygenase [Corynebacterium diphtheriae], encoded by hmuO (DIP1669); cofactors: heme b
   enzyme: heme oxygenase [Nostoc sp. PCC 7120], encoded by pbsA1 (all1897)
   enzyme: heme oxygenase [Parasynechococcus marenigrum WH 8102], encoded by ho1 (Q7U9T2)
   enzyme: heme oxygenase [Prochlorococcus phage P-SSM2], encoded by ho1
2. (Z,Z)-biliverdin-IX α + 4 reduced ferredoxin [iron-sulfur] cluster + 4 H+ => (2R,3Z)-phycocyanobilin + 4 oxidized ferredoxin [iron-sulfur] cluster (EC 1.3.7.5; 1.3.7.5-RXN)
   enzyme: phycocyanobilin:ferredoxin oxidoreductase [Synechocystis sp. PCC 6803], encoded by pcyA (slr0116)
   enzyme: phycocyanobilin:ferredoxin oxidoreductase [Nostoc sp. PCC 7120], encoded by pcyA (alr3707)
3. (2R,3Z)-phycocyanobilin => (2R,3E)-phycocyanobilin (EC 5.2.1.-; RXN-15986; spontaneous)
4. an apo-phycoerythrocyanin α-subunit + (2R,3E)-phycocyanobilin => a (15Z)-phycoerythrocyanin α-subunit (EC 4.4.1.31; RXN-15988)
   enzyme: phycoerythrocyanin alpha subunit phycoviolobilin lyase/isomerase [Nostoc sp. PCC 7120], encoded by pecE (alr0526), pecF (alr0527)

Genes (11): ho1, bphO, hemO, pbsA1, HO1, hmuO, HO3, HO4, pcyA, pecE, pecF

Identifier: PWY-7578
Pathway class: Phycobilin Biosynthesis
Expected taxonomic range: Cyanobacteriota
Key reactions: phycoerythrocyanin alpha subunit phycoviolobilin lyase/isomerase
